Source: MetaCyc pathway diagram

Processes:
1. NADPH + (2S)-naringenin + O2 => 2-hydroxynaringenin + NADP+ + H2O
   catalysed by: flavanone 2-hydroxylase
2. 2-hydroxynaringenin => 1-(4-hydroxyphenyl)-3-(2,4,6-trihydroxyphenyl)propane-1,3-dione
3. 1-(4-hydroxyphenyl)-3-(2,4,6-trihydroxyphenyl)propane-1,3-dione + UDP-α-D-glucose => 3-C-glucosyl-2,4,4',6-tetrahydroxydibenzoylmethane + H+ + UDP
   catalysed by: flavonoid C-glucosyltransferase; CGTa (needs or is activated by Al3+)
4. 3-C-glucosyl-2,4,4',6-tetrahydroxydibenzoylmethane => isovitexin + H2O
   catalysed by: 2-hydroxyflavanone-C-glucoside dehydratase
5. 3-C-glucosyl-2,4,4',6-tetrahydroxydibenzoylmethane => vitexin + H2O
6. 3-C-glucosyl-2,4,4',6-tetrahydroxydibenzoylmethane => 6-C-glucosyl-2-hydroxynaringenin

This is the pathway naringenin C-glucosylation

Identifier: PWY-6602
